Reaction: NADH (MNXM10) + octanedioyl-CoA (MNXM1101921) + acetyl-CoA (MNXM1104266) + H(+) (MNXM1) + H2O2 (MNXM732620) = decanedioyl-CoA (MNXM726242) + CoA (MNXM727276) + O2 (MNXM735438) + NAD(+) (MNXM8) + H2O (WATER)
Mass and charge balanced.
Compounds:
- NADH (MNXM10; chebi:57945), C21H27N7O14P2, charge -2, SMILES NC(=O)C1=CN([C@@H]2O[C@H](COP(=O)([O-])OP(=O)([O-])OC[C@H]3O[C@@H](N4C=NC5=C4N=CN=C5N)[C@H](O)[C@@H]3O)[C@@H](O)[C@H]2O)C=CC1
- octanedioyl-CoA (MNXM1101921; chebi:76317), C29H43N7O19P3S, charge -5, SMILES CC(C)(COP(=O)([O-])OP(=O)([O-])OC[C@H]1O[C@@H](N2C=NC3=C2N=CN=C3N)[C@H](O)[C@@H]1OP(=O)([O-])[O-])[C@@H](O)C(=O)NCCC(=O)NCCSC(=O)CCCCCCC(=O)[O-]
- acetyl-CoA (MNXM1104266; chebi:57288), C23H34N7O17P3S, charge -4, SMILES CC(=O)SCCNC(=O)CCNC(=O)[C@H](O)C(C)(C)COP(=O)([O-])OP(=O)([O-])OC[C@H]1O[C@@H](N2C=NC3=C2N=CN=C3N)[C@H](O)[C@@H]1OP(=O)([O-])[O-]
- H(+) (MNXM1; mnx:PROTON), H, charge 1, SMILES [H+]
- H2O2 (MNXM732620; chebi:16240), H2O2, charge 0, SMILES [H]OO[H]
- decanedioyl-CoA (MNXM726242; chebi:76316), C31H47N7O19P3S, charge -5, SMILES CC(C)(COP(=O)([O-])OP(=O)([O-])OC[C@H]1O[C@@H](N2C=NC3=C2N=CN=C3N)[C@H](O)[C@@H]1OP(=O)([O-])[O-])[C@@H](O)C(=O)NCCC(=O)NCCSC(=O)CCCCCCCCC(=O)[O-]
- CoA (MNXM727276; chebi:57287), C21H32N7O16P3S, charge -4, SMILES CC(C)(COP(=O)([O-])OP(=O)([O-])OC[C@H]1O[C@@H](N2C=NC3=C2N=CN=C3N)[C@H](O)[C@@H]1OP(=O)([O-])[O-])[C@@H](O)C(=O)NCCC(=O)NCCS
- O2 (MNXM735438; chebi:15379), O2, charge 0, SMILES O=O
- NAD(+) (MNXM8; chebi:57540), C21H26N7O14P2, charge -1, SMILES NC(=O)C1=CC=C[N+]([C@@H]2O[C@H](COP(=O)([O-])OP(=O)([O-])OC[C@H]3O[C@@H](N4C=NC5=C4N=CN=C5N)[C@H](O)[C@@H]3O)[C@@H](O)[C@H]2O)=C1
- H2O (WATER; mnx:WATER), H2O, charge 0, SMILES [H]O[H]

The same reaction in each source database:
- BiGG: Acetyl-CoA + Hydrogen peroxide + H+ + Nicotinamide adenine dinucleotide - reduced + Suberyl-CoA; octadioyl-CoA = Coenzyme A + H2O H2O + Nicotinamide adenine dinucleotide + O2 O2 + Sebacoyl Coenzyme A
- VMH: Nicotinamide adenine dinucleotide + Coenzyme A + O2 + Water + sebacoylcoa => h + Nicotinamide adenine dinucleotide - reduced + Acetyl-CoA + Hydrogen peroxide + suberylcoa

Names: Fatty Acid Beta Oxidation (C10Dc->C8Dc)

Source identifiers: BiGG FAOXC10DCC8DCx, VMH FAOXC10DCC8DCx
MetaNetX MNXR157323
